LRRC8A (Homo sapiens): relations recorded in PhosphoSitePlus

LRRC8A has its phosphorylation controlled by RPS6KA5 [PMID 17081983, 18578522, 19651622, 20071362, 20363803, 21406692 and 13 more].